1-deoxy-11-oxopentalenate,NADH:oxygen oxidoreductase (pentalenolactone-D forming)
KEGG reaction R10154

[Equation]
1-Deoxy-11-oxopentalenate + NADPH + H+ + Oxygen <=> Pentalenolactone D + NADP+ + H2O

[Compounds]
H2O (C00001, H2O)
NADPH (C00005, C21H30N7O17P3)
NADP+ (C00006, C21H29N7O17P3)
Oxygen (C00007, O2)
H+ (C00080, H)
Pentalenolactone D (C20399, C15H20O4)
1-Deoxy-11-oxopentalenate (C20400, C15H20O3)

[Substrate-product pairs]
NADPH / NADP+ (RC00001)
Pentalenolactone D / 1-Deoxy-11-oxopentalenate (RC01504)

[Pathways]
Biosynthesis of various antibiotics (map00998)
Metabolic pathways (map01100)
Biosynthesis of secondary metabolites (map01110)

[Modules]
Pentalenolactone biosynthesis, farnesyl-PP => pentalenolactone (M00819)

[Enzymes]
pentalenolactone D synthase (EC 1.14.13.170)

[Orthologs]
pentalenolactone D synthase (pntE, penE, K18091)

[Cross-references]
RHEA: 34638
